Enzyme: Transferred to 7.4.2.1
EC 3.6.3.21
Class: Hydrolases > Acting on acid anhydrides > Acting on acid anhydrides to catalyse transmembrane movement of substances

[Comment]
Transferred entry: polar-amino-acid-transporting ATPase. Now EC 7.4.2.1, ABC-type polar-amino-acid transporter

[History]
EC 3.6.3.21 created 2000, deleted 2018
